Organism: Polaromonas sp. (strain JS666 / ATCC BAA-500)

Sub-pathway: S-adenosyl-L-methionine from L-methionine
Step 1 of 1: S-adenosylmethionine synthase, gene metK (Bpro_0767), UniProt Q12FG9, EC 2.5.1.6
  L-methionine + ATP + H2O = S-adenosyl-L-methionine + phosphate + diphosphate [RHEA:21080]
  Cofactors: Mg(2+), K(+)
  Location: Cytoplasm
  Evidence for the pathway: by sequence model

Pathway: S-adenosyl-L-methionine biosynthesis (amino-acid biosynthesis) in Polaromonas sp. (strain JS666 / ATCC BAA-500).
